Caption: Lanosterol C14-demethylation pathway to substrate turnover (Route 1) and proposed blockage to substrate turnover by a MCP-suicide inhibitor complex (Route 2)
Paper: Druggable Sterol Metabolizing Enzymes in Infectious Diseases: Cell Targets to Therapeutic Leads. W. David Nes, et al. Biomolecules. 2024 Mar;14(3). PMC10968281, F8
Pathway figure: Druggable Sterol Metabolizing Enzymes in Infectious Diseases: Cell Targets to Therapeutic Leads
